Caption: Proposed in vivo pathway for pyrimidine ring degradation in E. coli K-12 (A) and possible handling of ureidoacrylate (B). (A) Rut pathway. RutG appears to be a pyrimidine nucleobase transporter. We infer that RutA catalyzes synthesis of ureidoacrylate peracid (see text). Although our work did not address the specific role of FMN, it is plausible that flavin hydroperoxide, a well-known intermediate in related reactions (), would participate (). We postulate that ureidoacrylate peracid is the primary substrate for RutB (see text). Activities of RutC, -D, and -E, which have not yet been studied biochemically, were inferred by a variety of other means. Whereas YdfG uses NADPH as a cofactor, RutE is predicted to be a flavoprotein (, ). Proposed names for Rut enzymes are in the inset. (B) Formation and use of ureidoacrylate. If some ureidoacrylate is formed by spontaneous reduction of ureidoacrylate peracid (), RutB can hydrolyze it. We believe this auxiliary pathway, which was prominent in vitro (Fig. ), plays a minor role in vivo (see text).
Paper: The Rut Pathway for Pyrimidine Degradation: Novel Chemistry and Toxicity Problems . Kwang-Seo Kim, et al. J Bacteriol. 2010 Aug;192(16):4089-4102. PMC2916427, F6
Pathway figure: Proposed in vivo pathway for pyrimidine ring degradation in E
